Organism: Escherichia coli
Category: Metabolite Pathway / Metabolic

Summary:
The sulfur metabolism pathway starts in three possible ways. The first is the uptake of sulfate through an active transport reaction via a sulfate transport system containing an ATP-binding protein which hydrolyses ATP. Sulfate is converted by the sulfate adenylyltransferase enzymatic complex to adenosine phosphosulfate through the addition of adenine from a molecule of ATP, along with one phosphate group. Adenosine phosphosulfate is further converted to phoaphoadenosine phosphosulfate through an ATP hydrolysis and dehydrogenation reaction by the adenylyl-sulfate kinase. Phoaphoadenosine phosphosulfate is finally dehydrogenated and converted to sulfite by phosphoadenosine phosphosulfate reductase. This reaction requires magnesium, and adenosine 3',5'-diphosphate is the bi-product. A thioredoxin is also oxidized. Sulfite can also be produced from the dehydrogenation of cyanide along with the conversion of thiosulfate to thiocyanate by the thiosulfate sulfurtransferase enzymatic complex. Sulfite next undergoes a series of reactions that lead to the production of pyruvic acid, which is a precursor for pathways such as gluconeogenesis. The first reaction in this series is the conversion of sulfite to hydrogen sulfide through hygrogenation and the deoxygenation of sulfite to form a water molecule. The reaction is catalyzed by the sulfite reductase [NADPH] flavoprotein alpha and beta components. Siroheme, 4Fe-4S, flavin mononucleotide, and FAD function as cofactors or prosthetic groups. Hydrogen sulfide next undergoes dehydrogenation in a reversible reaction to form L-Cysteine and acetic acid, via the cysteine synthase complex and the coenzyme pyridoxal 5'-phosphate. L-Cysteine is dehydrogenated and converted to 2-aminoacrylic acid (a bronsted acid) and hydrogen sulfide(which may be reused) by a larger enzymatic complex composed of cysteine synthase A/B, protein malY, cystathionine-β-lyase, and tryptophanase, along with the coenzyme pyridoxal 5'-phosphate. 2-aminoacrylic acid isomerizes to 2-iminopropanoate, which along with a water molecule and a hydrogen ion is lastly converted to pyruvic acid and ammonium in a spontaneous fashion. The second possible initial starting point for sulfur metabolism is the import of taurine(an alternate sulfur source) into the cytoplasm via the taurine ABC transporter complex. Taurine, oxoglutaric acid, and oxygen are converted to sulfite by the alpha-ketoglutarate-dependent taurine dioxygenase. Carbon dioxide, succinic acid, and aminoacetaldehyde are bi-products of this reaction. Sulfite next enters pyruvic acid synthesis as already described. The third variant of sulfur metabolism starts with the import of an alkyl sulfate, in this case 1-butanesulfonate, into the cytoplasm via an aliphatic sulfonate ABC transporter complex which hydrolyses ATP. 1-butanesulfonate is dehydrogenated and along with oxygen is converted to sulfite and betaine aldehyde by the FMNH2-dependent alkanesulfonate monooxygenase enzyme. Water and flavin mononucleotide(which is used in a subsequent reaction as a prosthetic group) are also produced. Sulfite is next converted to pyruvic acid by the process already described.

Reactions and transport:
1. Transport: Taurine [Periplasmic Space] => Taurine [Cytosol]; transporter: taurine ABC transporter (tauA, tauB, tauC)
2. Taurine + Oxoglutaric acid + Oxygen => Succinic acid + Sulfite + Hydrogen Ion + Carbon dioxide + Aminoacetaldehyde; catalyst: Alpha-ketoglutarate-dependent taurine dioxygenase (tauD); EC 1.14.11.17
3. Sulfite + 5 Hydrogen Ion + 3 NADPH => 3 Water + Hydrogen sulfide + NADP; catalyst: sulfite reductase (cysI, cysJ); EC 1.8.1.2
4. Hydrogen sulfide + O-Acetylserine <=> Hydrogen Ion + L-Cysteine + Acetic acid; catalyst: O-acetylserine sulfhydrylase A (cysK), cysteine synthase B (cysM); EC 2.5.1.47
5. L-Cysteine => Hydrogen sulfide + Hydrogen Ion + 2-Aminoacrylic acid; catalyst: O-acetylserine sulfhydrylase A (cysK), cystathionine-β-lyase / L-cysteine desulfhydrase (metC), bifunctional β-cystathionase, PLP-dependent and regulator of maltose regulon (malY), cysteine synthase B (cysM), tryptophanase / L-cysteine desulfhydrase (tnaA)
6. 2-Aminoacrylic acid => 2-iminopropanoate; spontaneous
7. Water + 2-iminopropanoate + Hydrogen Ion => Ammonium + Pyruvic acid; spontaneous
8. Adenosine triphosphate [Periplasmic Space] + Water [Cytosol] +  ethanesulfonate [Cytosol] => Hydrogen Ion [Cytosol] + Phosphate [Cytosol] + Adenosine diphosphate [Cytosol] +  ethanesulfonate [Cytosol]; catalyst: aliphatic sulfonate ABC transporter (ssuB, ssuC, ssuA) in Inner Membrane
9. FMNH2 + Oxygen + ethanesulfonate => Sulfite + Water + Hydrogen Ion + Flavin Mononucleotide + Betaine aldehyde; catalyst: alkanesulfonate monooxygenase, FMNH2-dependent (ssuD); EC 1.14.14.5
10. Adenosine triphosphate [Cytosol] + Water [Cytosol] + Sulfate [Periplasmic Space] => Adenosine diphosphate [Cytosol] + Phosphate [Cytosol] + Hydrogen Ion [Cytosol] + Sulfate [Cytosol]; catalyst: sulfate / thiosulfate / selenate / selenite ABC transporter CysAUWSbp (cysU, sbp, cysA, cysW) in Inner Membrane
11. Hydrogen Ion + Sulfate + Adenosine triphosphate => Adenosine phosphosulfate + Pyrophosphate; catalyst: sulfate adenylyltransferase (cysD, cysN); EC 2.7.7.4
12. Adenosine phosphosulfate + Adenosine triphosphate => Adenosine diphosphate + Hydrogen Ion + Phosphoadenosine phosphosulfate; catalyst: adenylylsulfate kinase (cysC); EC 2.7.1.25
13. Water + Phosphoadenosine phosphosulfate <=> Adenosine phosphosulfate + Phosphate; catalyst: 3'(2'),5'-bisphosphate nucleotidase cysQ (cysQ); EC 3.1.3.7
14. reduced thioredoxin + Phosphoadenosine phosphosulfate => Sulfite + oxidized thioredoxin + Hydrogen Ion + Adenosine 3',5'-diphosphate; catalyst: 3'-phospho-adenylylsulfate reductase (cysH); EC 1.8.4.8
15. Cyanide + Thiosulfate => Thiocyanate + Sulfite + Hydrogen Ion; catalyst: thiosulfate sulfurtransferase (ygaP, sseA, glpE, pspE); EC 2.8.1.1

Linked pathways:
Glycolysis and Pyruvate Dehydrogenase (SMP0000807)

Proteins:
Taurine import ATP-binding protein TauB (tauB, Q47538); Alpha-ketoglutarate-dependent taurine dioxygenase (tauD, P37610); Sulfite reductase [NADPH] flavoprotein alpha-component (cysJ, P38038); Cysteine synthase B (cysM, P16703); Sulfate/thiosulfate import ATP-binding protein cysA (cysA, P16676); Phosphoadenosine phosphosulfate reductase (cysH, P17854); Sulfite reductase [NADPH] hemoprotein beta-component (cysI, P17846); Thiosulfate sulfurtransferase glpE (glpE, P0A6V5); Aliphatic sulfonates import ATP-binding protein SsuB (ssuB, P0AAI1); Sulfate adenylyltransferase subunit 2 (cysD, P21156); Taurine-binding periplasmic protein (tauA, Q47537); Thiosulfate sulfurtransferase PspE (pspE, P23857); Cysteine synthase A (cysK, P0ABK5); Putative aliphatic sulfonates transport permease protein ssuC (ssuC, P75851); Sulfate transport system permease protein cysW (cysW, P0AEB0); Tryptophanase (tnaA, P0A853); Taurine transport system permease protein tauC (tauC, Q47539); Sulfate-binding protein (sbp, P0AG78); Putative aliphatic sulfonates-binding protein (ssuA, P75853); Cystathionine beta-lyase metC (metC, P06721); Sulfate transport system permease protein cysT (cysU, P16701); Alkanesulfonate monooxygenase (ssuD, P80645); Adenylyl-sulfate kinase (cysC, P0A6J1); 3-mercaptopyruvate sulfurtransferase (sseA, P31142); 3'(2'),5'-bisphosphate nucleotidase cysQ (cysQ, P22255); Inner membrane protein YgaP (ygaP, P55734); Protein malY (malY, P23256); Sulfate adenylyltransferase subunit 1 (cysN, P23845)

Metabolites:
2-Aminoacrylic acid; 2-iminopropanoate; Acetic acid; Adenosine 3',5'-diphosphate; Adenosine diphosphate; Adenosine phosphosulfate; Adenosine triphosphate; Aminoacetaldehyde; Ammonium; Betaine aldehyde; Carbon dioxide; Cyanide; FMNH2; Flavin Mononucleotide; Hydrogen Ion; Hydrogen sulfide; L-Cysteine; NADP; NADPH; O-Acetylserine; Oxoglutaric acid; Oxygen; Phosphate; Phosphoadenosine phosphosulfate; Pyrophosphate; Pyruvic acid; Succinic acid; Sulfate; Sulfite; Taurine; Thiocyanate; Thiosulfate; Water; ethanesulfonate; oxidized thioredoxin; reduced thioredoxin

References:
PMID 8117661, PMID 2185135, PMID 1316900, PMID 9278503, PMID 16738553, PMID 1332767, PMID 1729235, PMID 7493934, PMID 1856684, PMID 2005873, PMID 2670946, PMID 8808933, PMID 8955387

Pathway: Sulfur Metabolism (Ethanesulfonate) (SMP0000942, PW000925)